# Narceine
KEGG compound C09591

[Properties]
Formula: C23H27NO8
Exact mass: 445.1737
Mol weight: 445.46

[Classification]
Phytochemical compounds > Alkaloids > Alkaloids derived from tyrosine > Isoquinoline alkaloids

[Cross-references]
CAS: 131-28-2
PubChem: 11782
KNApSAcK: C00001890
NIKKAJI: J5.559J
